Candidate Homo sapiens genes, from OCR of the figure and alias matching: G6PD, HPPD, CS, FH, GLS

Caption: Hypothetical network of metabolism in F. graminearum related to 5035/Tri5. Red font indicates significantly up-regulated metabolites (r > 0.75); blue font indicates significantly up-regulated metabolites (r > 0.75); black font indicates metabolites detected but with low cutoff values (r < 0.75) or not detected in this study; the green pathway indicates C metabolism; the orange pathway indicates N-metabolism; maroon indicates the GABA shunt; the textbox with a French grey background indicates the code genes in the metabolism, the red and blue fonts indicate the significantly up/down-regulated trends, and the black font indicates no changes in the trends; significant metabolites are shown by an explosive shape. Abbreviations: 3-PGA, 3-phosphoglycerate; PEP, phosphcenolpyruvate; TCA, tricarbocylic acid cycle; FPP, farnesyl pyrophosphate.
Paper: Advances of Metabolomics in Fungal Pathogen–Plant Interactions. Fangfang Chen, et al. Metabolites. 2019 Aug;9(8):169. PMC6724083, F2
Pathway figure: Hypothetical network of metabolism in F
